Chloropyramine H1 Antihistamine Smooth Muscle Relaxation Action Pathway (SMP0174913, PW176599)

Organism: Homo sapiens
Category: Metabolite Pathway / Drug Action

Proteins:
Protein kinase C alpha type (PRKCA, P17252); Myosin light chain kinase, smooth muscle (MYLK, Q15746); Histamine H1 receptor (HRH1, P35367); Voltage-dependent P/Q-type calcium channel subunit alpha-1A (CACNA1A, O00555); Voltage-dependent L-type calcium channel subunit beta-1 (CACNB1, Q02641); Voltage-dependent calcium channel subunit alpha-2/delta-2 (CACNA2D2, Q9NY47); Inositol 1,4,5-trisphosphate receptor type 1 (ITPR1, Q14643); Myosin light chain 3 (MYL3, P08590); Calmodulin-1 (CALM1, P0DP23); Phospholipase; Calmodulin; Kinase

Genes in the diagram:
GNAQ, PLCB1, PPP1CB

Compounds and other labels in the diagram:
Calcium; Chloropyramine; diacylglycerol; Histamine; Inhibition; Inositol 1,4,5-trisphosphate; Magnesium; Manganese; Phosphatidylinositol 4,5-bisphosphate; Protein

Description:
Chloropyramine is a first-generation H1-antihistamine. H1-antihistamines interfere with the agonist action of histamine at the H1 receptor and are administered to attenuate inflammatory process in order to treat conditions such as allergic rhinitis, allergic conjunctivitis, and urticaria. H1-antihistamines act on H1 receptors in T-cells to inhibit the immune response, in blood vessels to constrict dilated blood vessels, and in smooth muscles of lungs and intestines to relax those muscles. H1-antihistamines interfere with the agonist action of histamine at the H1 receptor and are administered to attenuate inflammatory process in order to treat conditions such as allergic rhinitis, allergic conjunctivitis, and urticaria. H1-antihistamines act on H1 receptors in T-cells to inhibit the immune response, in blood vessels to constrict dilated blood vessels, and in smooth muscles of lungs and intestines to relax those muscles. Allergies causes blood vessel dilation which causes swelling (edema) and fluid leakage. Chloropyramine also inhibits the H1 histamine receptor on bronchiole smooth muscle myocytes. This normally activates the Gq signalling cascade which activates phospholipase C which catalyzes the production of Inositol 1,4,5-trisphosphate (IP3) and Diacylglycerol (DAG). Because of the inhibition, IP3 doesn't activate the release of calcium from the sarcoplasmic reticulum, and DAG doesn't activate the release of calcium into the cytosol of the endothelial cell. This causes a low concentration of calcium in the cytosol, and it, therefore, cannot bind to calmodulin.Calcium bound calmodulin is required for the activation of myosin light chain kinase. This prevents the phosphorylation of myosin light chain 3, causing an accumulation of myosin light chain 3. This causes muscle relaxation, opening up the bronchioles in the lungs, making breathing easier.

References:
PMID 29126136, PMID 17139284, PMID 17016423, PMID 26499181, PMID 6387510, PMID 6385987, PMID 7925473, PMID 12508121, PMID 3417683, PMID 3357795, PMID 2789520, PMID 11118617, PMID 10760467, PMID 9628581, PMID 10198165